YNCG0033W (SGD:S000006604)
Organism: Saccharomyces cerevisiae S288C
Type: Gene Ontology causal activity model

Annotated activities:
- YNCG0033W acts in translational elongation [PMID 9023104]
- YNCG0033W has triplet codon-amino acid adaptor activity [PMID 9023104]
Other statements:
- YNCG0033W (located in cytosol) [PMID 9023104]